Organisms with evidence: Mycobacterium tuberculosis H37Rv, Staphylococcus aureus, Escherichia coli str. K-12 substr. MG1655, Xanthomonas oryzae
Source: MetaCyc
The source copy stores no step order; order and directions below are inferred from shared metabolites.

Steps:
1. UDP-N-acetyl-α-D-glucosamine + phosphoenolpyruvate => UDP-N-acetyl-α-D-glucosamine-enolpyruvate + phosphate (EC 2.5.1.7)
   enzyme: UDP-N-acetylglucosamine enolpyruvyl transferase [Mycobacterium tuberculosis], encoded by murA (Rv1315)
   enzyme: UDP-N-acetylglucosamine 1-carboxyvinyltransferase [Staphylococcus aureus], encoded by murZ (SA1926), murA (SA1902); inhibited by fosfomycin
   enzyme: UDP-N-acetylglucosamine 1-carboxyvinyltransferase [Escherichia coli], encoded by murA (b3189); inhibited by fosfomycin (irreversible), bromoacetate (irreversible), UDP-N-acetyl-α-D-muramate (competitive), UDP-N-acetyl-α-D-glucosamine 3'-phosphate; located in cytosol
2. H+ + NADPH + UDP-N-acetyl-α-D-glucosamine-enolpyruvate => NADP+ + UDP-N-acetyl-α-D-muramate (EC 1.3.1.98)
   enzyme: UDP-N-acetylenolpyruvoylglucosamine reductase [Escherichia coli], encoded by murB (b3972); cofactors: FAD; activated by K+, ammonium; located in cytosol
   enzyme: UDP-N-acetylenolpyruvoylglucosamine reductase [Staphylococcus aureus], encoded by murB (P61431); cofactors: FAD; located in cytosol
   enzyme: UDP-N-acetylenolpyruvylglucosamine reductase [Mycobacterium tuberculosis], encoded by murB (B5AFK3)
3. L-alanine + UDP-N-acetyl-α-D-muramate + ATP => H+ + UDP-N-acetyl-α-D-muramoyl-L-alanine + phosphate + ADP (EC 6.3.2.8)
   enzyme: UDP-N-acetylmuramoyl--L-alanine ligase [Staphylococcus aureus], encoded by murC (O31211)
   enzyme: UDP-N-acetylmuramate--L-alanine ligase [Mycobacterium tuberculosis], encoded by murC (Rv2152c)
   enzyme: UDP-N-acetylmuramate—L-alanine ligase [Escherichia coli], encoded by murC (b0091); cofactors: Mn2+, Mg2+; inhibited by 3-chloro-L-alanine, β-fluoro-L-alanine, 3-nitrilo-L-alanine; located in cytosol
4. L-glutamate + UDP-N-acetyl-α-D-muramoyl-L-alanine + ATP => UDP-N-acetyl-α-D-muramoyl-L-alanyl-L-glutamate + phosphate + ADP + H+ (EC 6.3.2.53)
   enzyme: UDP-N-acetylmuramoyl-L-alanine—L-glutamate ligase [Xanthomonas oryzae], encoded by MurD2 (XOO1320)
5. UDP-N-acetyl-α-D-muramoyl-L-alanyl-L-glutamate + ATP + H2O => UDP-N-acetyl-α-D-muramoyl-L-alanyl-D-glutamate + AMP + diphosphate + H+ (EC 5.1.1.23)
   enzyme: UDP-N-acetyl-α-D-muramoyl-L-alanyl-L-glutamate epimerase [Xanthomonas oryzae], encoded by murL (Q5H398)
6. UDP-N-acetyl-α-D-muramoyl-L-alanyl-D-glutamate + meso-diaminopimelate + ATP => H+ + UDP-N-acetyl-α-D-muramoyl-L-alanyl-γ-D-glutamyl-meso-2,6-diaminopimelate + phosphate + ADP (EC 6.3.2.13)
   enzyme: UDP-N-acetylmuramoyl-L-alanyl-D-glutamate--2,6-diaminopimelate ligase [Mycobacterium tuberculosis], encoded by murE (Rv2158c); cofactors: Mg2+
   enzyme: UDP-N-acetylmuramoyl-L-alanyl-D-glutamate—2,6-diaminopimelate ligase [Escherichia coli], encoded by murE (b0085); activated by K+, phosphate; inhibited by UDP-N-acetyl-α-D-muramate, 1-phospho-N-acetylmuramoyl-L-alanyl-D-glutamate, UDP-N-acetyl-α-D-muramoyl-L-alanine, UDP-N-acetyl-α-D-muramoyl-L-alanyl-γ-D-glutamyl-meso-2,6-diaminopimelate, N-acetylmuramate(alpha-methyl)-L-alanyl-D-glutamate, UDP-N-acetyl-α-D-glucosamine, UDP, N-acetylmuramate(beta-methyl)-L-alanyl-D-glutamate; located in cytosol
7. 2 D-alanine + ATP => H+ + D-alanyl-D-alanine + phosphate + ADP (EC 6.3.2.4)
   enzyme: D-alanine—D-alanine ligase [Escherichia coli], encoded by ddlB (b0092); inhibited by D-cycloserine (competitive), D-cycloserine phosphate, an aminoalkylphosphinate, D-alanyl-D-alanine (noncompetitive); located in cytosol
   enzyme: D-alanine:D-alanine ligase [Staphylococcus aureus], encoded by ddl (SACOL2074); inhibited by D-cycloserine (competitive)
   enzyme: D-alanine--D-alanine ligase [Mycobacterium tuberculosis], encoded by ddl (Rv2981c); activated by K+; inhibited by D-cycloserine (competitive)
   enzyme: D-alanine—D-alanine ligase [Escherichia coli], encoded by ddlA (b0381); inhibited by D-cycloserine (competitive), D-alanyl-D-alanine (noncompetitive), an aminoalkylphosphinate; located in cytosol
8. UDP-N-acetyl-α-D-muramoyl-L-alanyl-γ-D-glutamyl-meso-2,6-diaminopimelate + D-alanyl-D-alanine + ATP => H+ + UDP-N-acetyl-α-D-muramoyl-L-alanyl-γ-D-glutamyl-meso-2,6-diaminopimeloyl-D-alanyl-D-alanine + phosphate + ADP (EC 6.3.2.10)
   enzyme: D-alanyl-D-alanine-adding enzyme [Escherichia coli], encoded by murF (b0086); inhibited by a UDP-N-acetylmuramoyl-pentapeptide, a DDP-N-acetylmuramoyl-pentapeptide; located in cytosol
   enzyme: UDP-N-acetylmuramoyl-tripeptide--D-alanyl-D-alanine ligase [Mycobacterium tuberculosis], encoded by murF (Rv2157c); cofactors: Mg2+
   follows step 6

Genes (11): murA, murZ, murB, murC, MurD2, murL, murE, ddlB, ddl, ddlA, murF

Pathway name: UDP-N-acetylmuramoyl-pentapeptide biosynthesis III (meso-diaminopimelate containing)

Identifier: PWY-7953
Pathway class: UDP-N-Acetylmuramoyl-Pentapeptide Biosynthesis
Expected taxonomic range: Bacteria
Key reactions: UDP-N-acetylmuramoyl-L-alanine-L-glutamate ligase; UDP-N-acetyl-alpha-D-muramoyl-L-alanyl-L-glutamate epimerase
